dTDP-4-oxo-6-deoxy-D-glucose (cpd00521) in ModelSEED biochemistry

formula C16H22N2O15P2, charge -2, mass 544.0; SMILES Cc1cn([C@H]2C[C@H](O)[C@@H](COP(=O)([O-])OP(=O)([O-])O[C@H]3O[C@H](C)C(=O)[C@H](O)[C@H]3O)O2)c(=O)[nH]c1=O; InChIKey PSXWNITXWWECNY-UCBTUHGZSA-L

Synonyms: 4,6-Dideoxy-4-oxo-dTDP-D-glucose; TDP-4-keto-6-deoxy--alpha-D-glucose; TDP-4-oxo-6-deoxy--alpha-D-glucose; dTDP-4-dehydro-6-deoxy-D-galactose; dTDP-4-dehydro-6-deoxy-D-glucose; dTDP-4-dehydro-6-deoxy-alpha-D-galactose; dTDP-4-dehydro-6-deoxy-alpha-D-glucopyranose; dTDP-4-dehydro-6-deoxy-alpha-D-glucose

KEGG C11907; MetaCyc DTDP-DEOH-DEOXY-GLUCOSE; ChEBI 57649; BiGG dtdp4d6dg

Formed in:
- dTDPglucose => H2O + dTDP-4-oxo-6-deoxy-D-glucose (rxn01997, EC 4.2.1.46)
- CoA + 2-Oxoglutarate + H+ + dTDP-4-acetamido-4,6-dideoxy-D-glucose <=> Acetyl-CoA + L-Glutamate + dTDP-4-oxo-6-deoxy-D-glucose (rxn01998, EC 2.6.1.33)
- 2-Oxoglutarate + dTDP-4-amino-4,6-dideoxy-D-glucose <=> L-Glutamate + dTDP-4-oxo-6-deoxy-D-glucose (rxn01999, EC 2.6.1.33)
- GDP-4-oxo-L-rhamnose => dTDP-4-oxo-6-deoxy-D-glucose (rxn02001, EC 5.1.3.13)
- 2-Oxoglutarate + dTDP-4-amino-4,6-dideoxy-D-galactose <=> L-Glutamate + dTDP-4-oxo-6-deoxy-D-glucose (rxn03066, EC 2.6.1.-, 2.6.1.33)
- NADP + dTDP-D-fucose <=> NADPH + H+ + dTDP-4-oxo-6-deoxy-D-glucose (rxn03957, EC 1.1.1.266)
- NADP + dTDP-rhamnose <=> NADPH + H+ + dTDP-4-oxo-6-deoxy-D-glucose (rxn15874, EC 1.1.1.-)
- dTDP-4-oxo-6-deoxy-D-glucose [inside] <=> dTDP-4-oxo-6-deoxy-D-glucose [outside] (rxn33101)
- dTDP-D-fucose + NAD-P-OR-NOP <=> H+ + dTDP-4-oxo-6-deoxy-D-glucose + NADH-P-OR-NOP (rxn45914)
- 2-Oxoglutarate + dTDP-4-amino-4,6-dideoxy-D-glucose <=> L-Glutamate + dTDP-4-oxo-6-deoxy-D-glucose (rxn49255)
- NAD + dTDP-D-fucose <=> NADH + H+ + dTDP-4-oxo-6-deoxy-D-glucose (rxn50524)
Consumed in:
- dTDP-4-oxo-6-deoxy-D-glucose <=> dTDP-4-oxo-L-rhamnose (rxn02000, EC 5.1.3.13)
- dTDP-4-oxo-6-deoxy-D-glucose <=> dTDP-3-oxo-6-deoxy-alpha-D-glucose (rxn03806, EC 5.3.2.4)
- dTDP-4-oxo-6-deoxy-D-glucose => H2O + dTDP-3,4-dioxo-2,6-dideoxy-D-glucose (rxn03807, EC 4.2.1.-, 4.2.1.159)
- dTDP-4-oxo-6-deoxy-D-glucose <=> dTDP-3-oxo-6-deoxy-D-glucose (rxn04286)
- dTDP-4-oxo-6-deoxy-D-glucose => H2O + dTDP 1-ester with (6R)-5,6-dihydro-4-hydroxy-6-methyl-5-oxo-2H-pyran (rxn04290, EC 4.2.1.-)
- dTDP-4-oxo-6-deoxy-D-glucose <=> dTDP-4-oxo-6-deoxy-D-allose (rxn04299, EC 5.1.3.27)
- dTDP-4-oxo-6-deoxy-D-glucose <=> dTDP-3-dehydro-6-deoxy-alpha-D-galactopyranose (rxn16742, EC 5.3.2.3)
- NADH + H+ + dTDP-4-oxo-6-deoxy-D-glucose <=> NAD + dTDP-rhamnose (rxn19644)